EC 3.5.1.88: peptide deformylase (BRENDA) (part 4 of 12)
Reaction: formyl-L-methionyl peptide + H2O = formate + methionyl peptide

Cai, J.; Han, C.; Hu, T.; Zhang, J.; Wu, D.; Wang, F.; Liu, Y.; Ding, J.; Chen, K.; Yue, J.; Shen, X.; Jiang, H. Peptide deformylase is a potential target for anti-Helicobacter pylori drugs: reverse docking, enzymatic assay, and X-ray crystallography validation (2006), Protein Sci., 15, 2071-2081.
Organisms: Helicobacter pylori
Protein: def (Q672W7)
Natural substrates and products: formyl-L-methionyl peptide + H2O -> formate + L-methionyl peptide
Substrates and products: N-formyl-L-Met-L-Ala-L-Ser + H2O -> formate + L-Met-L-Ala-L-Ser (activity assay)
Metals and ions: Co2+; Fe2+; Ni2+; Zn2+
Inhibitors (-): (E)-N-phenethyl-3-(3,4-diacetoxyphenyl)acrylamide (IC50: 0.00125 mM); N-trans-caffeoyltyramine (IC50: 0.0108 mM)
IC50: 0.00125 mM for (E)-N-phenethyl-3-(3,4-diacetoxyphenyl)acrylamide (IC50: 0.00125 mM); 0.0108 mM for N-trans-caffeoyltyramine (IC50: 0.0108 mM)
pH optimum: 7.5 (activity assay)
Temperature optimum: 37 °C (activity assay)
Crystal structure: apo-HpPDF, HpPDF - N-trans-caffeoyltyramine complex, HpPDF - (E)-N-phenethyl-3-(3,4-diacetoxyphenyl)acrylamide complex
Cloning: for over-expression in Escherichia coli BL21(DE3) cells
Application: medicine (target for anti-Helicobacter pylori drugs)
Names used: HpPDF; Helicobacter pylori; peptide deformylase

Yoon, H.; Kim, H.L.; Lee, S.; Kim, H.; Kim, H.; Lee, J.Y.; Mikami, B.; Suh, S.W. Crystal structure of peptide deformylase from Staphylococcus aureus in complex with actinonin, a naturally occurring antibacterial agent (2004), Proteins, 57, 639-642.
Organisms: Staphylococcus aureus
Natural substrates and products: formyl-L-methionyl peptide + H2O -> formate + methionyl peptide
Metals and ions: Zn2+
Inhibitors (-): actinonin
Crystal structure: crystal structure of Staphylococcus aureus peptide deformylase, SaPDF, in complex with its inhibitor actinonin at 1.9 A resolution
Cloning: for expession in Escherichia coli C41(DE3) cells with a C-terminal eight-residue, LEHHHHHH, tag
Purification: purified by two chromatographic steps involving affinity and gel filtration columns
Application: medicine (target for antibacterial agents against Staphylococcus aureus)
Names used: Staphylococcus aureus; peptide deformylase; SaPDF

Moon, J.H.; Park, J.K.; Kim, E.E. Structure analysis of peptide deformylase from Bacillus cereus (2005), Proteins, 61, 217-220.
Organisms: Bacillus cereus
Natural substrates and products: formyl-L-methionyl peptide + H2O -> formate + methionyl peptide
Metals and ions: Fe2+; Ni2+
Inhibitors (-): actinonin
Crystal structure: inhibitor free structure, resolution range 50-1.7 A - peptide deformylase-actinonin complex, resolution 50-2.0 A
Application: medicine (peptide deformylase has been considered as a potential target in antimicrobial chemotherapy)
Names used: BcPDF; Bacillus cereus; peptide deformylase

Bingel-Erlenmeyer, R.; Kohler, R.; Kramer, G.; Sandikci, A.; Antolic, S.; Maier, T.; Schaffitzel, C.; Wiedmann, B.; Bukau, B.; Ban, N. A peptide deformylase-ribosome complex reveals mechanism of nascent chain processing (2008), Nature, 452, 108-111.
Organisms: Escherichia coli
Localisation: ribosome (the enzyme interacts directly with the ribosome via its C-terminal extension. The enzyme orients its active site towards the ribosomal tunnel exit for efficient co-translational processing of emerging nascent chains. The interaction of the enzyme with the ribosome enhances cell viability)
Crystal structure: crystallographic analysis of the complex between the ribosome-interacting helix of the enzyme and the ribosome at 3.7 A resolution reveals that the enzyme orients its active site towards the ribosomal tunnel exit for efficient co-translational processing of emerging nascent chains

Nguyen, K.T.; Wu, J.C.; Boylan, J.A.; Gherardini, F.C.; Pei, D. Zinc is the metal cofactor of Borrelia burgdorferi peptide deformylase (2007), Arch. Biochem. Biophys., 468, 217-225.
Organisms: Borreliella burgdorferi
Natural substrates and products: formyl-L-methionyl peptide + H2O -> formate + L-methionyl peptide (peptide deformylase catalyzes the removal of N-terminal formyl groups from nascent ribosome-synthesized polypeptides)
Substrates and products: formyl-L-Met-Leu-p-nitroanilide + H2O -> formate + Met-Leu-p-nitroanilide
Metals and ions: Zn2+ (it contains 1.1 Zn2+ ion/polypeptide)
Inhibitors (-): (2R)-N-[(1S)-1-(dimethylcarbamoyl)-2,2-dimethylpropyl]-2-[[formyl(hydroxy)amino]methyl]hexanamide (Zn-BbPDF1-HT); N-[[(3S,6R)-3-tert-butyl-2,5-dioxo-1,4-diazacyclopentadecan-6-yl]methyl]-N-hydroxyformamide (Zn-BbPDF1-HT)
Ki: 0.00002 mM for N-[[(3S,6R)-3-tert-butyl-2,5-dioxo-1,4-diazacyclopentadecan-6-yl]methyl]-N-hydroxyformamide (Zn-BbPDF1-HT); 0.000039 mM for (2R)-N-[(1S)-1-(dimethylcarbamoyl)-2,2-dimethylpropyl]-2-[[formyl(hydroxy)amino]methyl]hexanamide (Zn-BbPDF1-HT)
Specific activity: 3.235 µmol/min/mg
Subunits: x * 22000 + X * 60000, SDS-PAGE
Molecular weight: 22000 Da (x * 22000 + X * 60000, SDS-PAGE); 60000 Da (x * 22000 + X * 60000, SDS-PAGE)
Cloning: expression in Escherichia coli with a C-terminal six-histidine tag (BbPDF1-HT)
Names used: BbPDF

Dirk, L.M.; Schmidt, J.J.; Cai, Y.; Barnes, J.C.; Hanger, K.M.; Nayak, N.R.; Williams, M.A.; Grossman, R.B.; Houtz, R.L.; Rodgers, D. Insights into substrate specificity of plant peptide deformylase, an essential enzyme with potential for the development of novel biotechnology applications in agriculture (2008), Biochem. J., 413, 417-427.
Organisms: Arabidopsis thaliana
Protein: PDF1A (Q9FV53)
Substrates and products: N-formyl-Met-Leu-p-nitroanilide + H2O -> formate + Met-Leu-p-nitroanilide
Variants: Y178A the mutant shows an increase in Km for f-MTA substrate; Y178F mutant shows a decrease in Km as well as an increase in kcat, indicating tighter binding of the substrate
Subunits: dimer AtPDF1B exists as a symmetric dimer
Stability: limited proteolysis of AtPDF1B with trypsin results in the relatively slow formation of a lower molecular mass form (AtPDF1Bt) reduced by approximately 3 kDa. Although small reductions in molecular mass are observed after prolonged incubation, the proteolyzed AtPDF1B generated was largely resistant to further digestion. Recombinant AtPDF1B has a requirement for 0.5 M NaCl for solubility at concentrations of 0.5 mg/ml. After proteolysis with trypsin, AtPDF1B loses this characteristic and is soluble without NaCl at concentrations of 30 mg/ml
Crystal structure: crystals of AtPDF1Bt were grown by hanging drop vapor diffusion. The structure is determined a resolution of 2.4 A
Names used: AtPDF1Bt

Shen, G.; Zhu, J.; Simpson, A.M.; Pei, D. Design and synthesis of macrocyclic peptidyl hydroxamates as peptide deformylase inhibitors (2008), Bioorg. Med. Chem. Lett., 18, 3060-3063.
Organisms: Escherichia coli
Substrates and products: N-formyl-Met-Leu-p-nitroanilide + H2O -> formate + Met-Leu-p-nitroanilide
Inhibitors (-): 2-[(12R,17aS)-1,13-dioxohexadecahydro-1H-pyrrolo[1,2-a][1,4]diazacyclopentadecin-12-yl]-N-hydroxyacetamide; 2-[(3S,6R)-3-tert-butyl-2,5-dioxo-1,4-diazacyclopentadecan-6-yl]-N-hydroxyacetamide

Chikhi, A.; Bensegueni, A.; Boulahrouf, A.; Bencharif, M. Theoretical study of Escherichia coli peptide deformylase inhibition by several drugs (2006), In Silico Biol., 6, 459-466.
Organisms: Escherichia coli
Protein: def (P0A6K3)
Inhibitors (-): theoretical study of Escherichia coli peptide deformylase inhibition by several drugs Escherichia coli

Huang, J.; Van Aller, G.S.; Taylor, A.N.; Kerrigan, J.J.; Liu, W.S.; Trulli, J.M.; Lai, Z.; Holmes, D.; Aubart, K.M.; Brown, J.R.; Zalacain, M. Phylogenomic and biochemical characterization of three Legionella pneumophila polypeptide deformylases (2006), J. Bacteriol., 188, 5249-5257.
Organisms: Legionella pneumophila, Legionella pneumophila Philadelphia 1
Substrates and products: formyl-Met-Ala + H2O -> formate + Met-Ala [Legionella pneumophila, Legionella pneumophila Philadelphia 1]; formyl-Met-Ala-Lys-Tyr + H2O -> formate + Met-Ala-Lys-Tyr [Legionella pneumophila, Legionella pneumophila Philadelphia 1]; formyl-Met-Ala-Ser + H2O -> formate + Met-Ala-Ser [Legionella pneumophila, Legionella pneumophila Philadelphia 1]
Metals and ions: Ni2+ (PdfA with Zn2+ substituted is much less active than the Ni2+ forms of the enzyme) [Legionella pneumophila]; Ni2+ (PdfB with Zn2+ substituted is much less active than the Ni2+ forms of the enzyme) [Legionella pneumophila]; Ni2+ (PdfC with Zn2+ substituted is as active as the Ni+ form for the fMA substrate and exhibits substrate specificity different from that of Ni2+ PdfC) [Legionella pneumophila]; Zn2+ (PdfA with Zn2+ substituted is much less active than the Ni2+ forms of the enzyme) [Legionella pneumophila]; Zn2+ (PdfB with Zn2+ substituted is much less active than the Ni2+ forms of the enzyme) [Legionella pneumophila]; Zn2+ (PdfC with Zn2+ substituted is as active as the Ni+ form for the fMA substrate and exhibits substrate specificity different from that of Ni2+ PdfC) [Legionella pneumophila]
Inhibitors (-): actinonin [Legionella pneumophila]; BB-3497 [Legionella pneumophila]
Ki: 0.00014 mM for BB-3497 (Zn2+ PdfC) [Legionella pneumophila]; 0.00015 mM for actinonin (Ni2+ PdfB) [Legionella pneumophila]; 0.000203 mM for BB-3497 (Ni2+ PdfB) [Legionella pneumophila]; 0.000281 mM for actinonin (Zn2+ PdC) [Legionella pneumophila]; 0.00058 mM for actinonin (Ni2+ PdC) [Legionella pneumophila]; 0.00094 mM for BB-3497 (Ni2+ PdfA) [Legionella pneumophila]; 0.0012 mM for actinonin (Ni2+ PdfA) [Legionella pneumophila]; 0.0016 mM for BB-3497 (Ni2+ PdfC) [Legionella pneumophila]
KM: 0.14 mM for formyl-Met-Ala (Zn2+ PdfC) [Legionella pneumophila]; 0.3 mM for formyl-Met-Ala-Ser (Ni2+ PdB) [Legionella pneumophila]; 0.34 mM for formyl-Met-Ala-Lys-Tyr (Zn2+ PdB) [Legionella pneumophila]; 0.35 mM for formyl-Met-Ala (Ni2+ PdC) [Legionella pneumophila]; 1.3 mM for formyl-Met-Ala-Lys-Tyr (Ni2+ PdB) [Legionella pneumophila]; 1.4 mM for formyl-Met-Ala-Lys-Tyr (Zn2+ PdfB) [Legionella pneumophila]; 1.5 mM for formyl-Met-Ala (Ni2+ PdB) [Legionella pneumophila]; 2.1 mM for formyl-Met-Ala-Lys-Tyr (Ni2+ PdC) [Legionella pneumophila]; 2.4 mM for formyl-Met-Ala-Ser (Ni2+ PdC) [Legionella pneumophila]; 2.7 mM for formyl-Met-Ala (Zn2+ PdfB) [Legionella pneumophila]; 3.8 mM for formyl-Met-Ala-Lys-Tyr (Zn2+ PdfC) [Legionella pneumophila]; 6.1 mM for formyl-Met-Ala-Lys-Tyr (Zn2+ PdfA) [Legionella pneumophila]; 7.6 mM for formyl-Met-Ala-Lys-Tyr (Ni2+ PdA) [Legionella pneumophila]; 14 mM for formyl-Met-Ala (Zn2+ PdfA) [Legionella pneumophila]; 20 mM for formyl-Met-Ala-Ser (Zn2+ PdA) [Legionella pneumophila]; 21 mM for formyl-Met-Ala-Ser (Ni2+ PdA) [Legionella pneumophila]; 28 mM for formyl-Met-Ala (Ni2+ PdA) [Legionella pneumophila]
Cloning: PdfA is cloned and overepressed in Escherichia coli [Legionella pneumophila]; PdfB is cloned and overepressed in Escherichia coli [Legionella pneumophila]; PdfC is cloned and overepressed in Escherichia coli [Legionella pneumophila]
Purification: recombinant PdfA [Legionella pneumophila]; recombinant PdfB [Legionella pneumophila]; recombinant PdfC [Legionella pneumophila]
Names used: PdfA [Legionella pneumophila]; PdfB [Legionella pneumophila]; PdfC [Legionella pneumophila]

Park, J.K.; Kim, K.H.; Moon, J.H.; Kim, E.E. Characterization of peptide deformylase 2 from B. cereus (2007), J. Biochem. Mol. Biol., 40, 1050-1057.
Organisms: Bacillus cereus
Subunits: dimer
Crystal structure: sitting-drop vapor diffusion method, crystallization of a BcPDF2-actinonin complex. BcPDF2 is found as a dimer in the crystal form with two additional actinonin bound at that interface
Cloning: overexpressed in Escherichia coli BL21(DE3) cells
Names used: BcPDF2; peptide deformylase 2

Antczak, C.; Shum, D.; Escobar, S.; Bassit, B.; Kim, E.; Seshan, V.E.; Wu, N.; Yang, G.; Ouerfelli, O.; Li, Y.M.; Scheinberg, D.A.; Djaballah, H. High-throughput identification of inhibitors of human mitochondrial peptide deformylase (2007), J. Biomol. Screen., 12, 521-535.
Organisms: Homo sapiens
Inhibitors (-): 2',2'-bisepigallocatechin monogallate; 3-methoxycatechol; 7,8-dihydroxyflavone; actinonin; chloranil; epigallocatechin 3,5-digallate; epitheaflavin monogallate; hematein; hematoxylin; irigenol; development of a high-throughput assay to screen for inhibitors; purpurogallin; pyrogallin; quinalizarin; theaflavin; theaflavin monogallate; thiram
IC50: 0.0027 mM for hematoxylin (fluorescence polarization assay); 0.0041 mM for 2',2'-bisepigallocatechin monogallate (fluorescence polarization assay); 0.0055 mM for actinonin (fluorescence polarization assay); 0.0057 mM for pyrogallin (fluorescence polarization assay); 0.0061 mM for theaflavin (fluorescence polarization assay); 0.0071 mM for theaflavin monogallate (fluorescence polarization assay); 0.0088 mM for purpurogallin (fluorescence polarization assay); 0.0089 mM for quinalizarin (fluorescence polarization assay); 0.012 mM for hematein (fluorescence polarization assay); 0.017 mM for 7,8-dihydroxyflavone (fluorescence polarization assay); 0.017 mM for irigenol (fluorescence polarization assay); 0.029 mM for epitheaflavin monogallate (fluorescence polarization assay); 0.031 mM for 3-methoxycatechol (fluorescence polarization assay); 0.038 mM for epigallocatechin 3,5-digallate (fluorescence polarization assay); 0.043 mM for thiram (fluorescamine assay); 0.048 mM for chloranil (fluorescence polarization assay)
Localisation: mitochondrion
Names used: HsPDF

Boularot, A.; Giglione, C.; Petit, S.; Duroc, Y.; Alves de Sousa, R.; Larue, V.; Cresteil, T.; Dardel, F.; Artaud, I.; Meinnel, T. Discovery and refinement of a new structural class of potent peptide deformylase inhibitors (2007), J. Med. Chem., 50, 10-20.
Organisms: Arabidopsis thaliana, Bacillus subtilis, Escherichia coli, Homo sapiens
Protein: PDF1B (Q9FUZ2), PDF1A (Q9FV53) (PDF1B (Q9FUZ2): precursor; PDF1A (Q9FV53): precursor) [Arabidopsis thaliana]
Inhibitors (-): (1-hydroxyaminomethyl-2-phenylethyl)carbamic acid tert-butyl ester (AtPDF2) [Arabidopsis thaliana]; (1-hydroxycarbamoylmethyl-2-phenylethyl)carbamic acid tert-butyl ester (AtPDF2) [Arabidopsis thaliana]; 1-(5-bromo-1H-indol-3-yl)-3-hydroxypropan-2-one (AtPDF2) [Arabidopsis thaliana]; 2-(4-fluoro-1H-indol-3-yl)-N-hydroxyacetamide (AtPDF2) [Arabidopsis thaliana]; 2-(4-fluoro-1H-indol-3-yl)-N-hydroxyacetamide [Homo sapiens]; 2-(5-bromo-1H-indol-3-yl)-N-hydroxyacetamide [Arabidopsis thaliana, Homo sapiens]; 2-(5-bromo-1H-indol-3-yl)-N-hydroxyacetamide (MIC is 0.0031 mg/ml) [Bacillus subtilis]; 2-(5-bromo-1H-indol-3-yl)-N-hydroxyacetamide (MIC is 0.006 mg/ml) [Escherichia coli]; 2-(5-bromo-2-methyl-1H-indolyl)-N-hydroxyacetamide (AtPDF2) [Arabidopsis thaliana]; 2-(5-bromo-2-methyl-1H-indolyl)-N-hydroxyacetamide [Homo sapiens]; 2-(5-chloro-1H-indol-3-yl)-N-hydroxyacetamide (AtPDF2) [Arabidopsis thaliana]; 2-(5-chloro-1H-indol-3-yl)-N-hydroxyacetamide (MIC is 0.013 mg/ml) [Bacillus subtilis]; 2-(5-chloro-1H-indol-3-yl)-N-hydroxyacetamide (MIC is 0.025 mg/ml) [Escherichia coli]; 2-(5-chloro-1H-indol-3-yl)-N-hydroxyacetamide [Homo sapiens]; 2-(5-fluoro-1H-indol-3-yl)-N-hydroxyacetamide (AtPDF2) [Arabidopsis thaliana]; 2-(5-fluoro-1H-indol-3-yl)-N-hydroxyacetamide (MIC is 0.027 mg/ml) [Bacillus subtilis]; 2-(5-fluoro-1H-indol-3-yl)-N-hydroxyacetamide (MIC is 0.04 mg/ml) [Escherichia coli]; 2-(5-methoxy-1H-indol-3-yl)-N-hydroxyacetamide (AtPDF2) [Arabidopsis thaliana]; 2-(6-bromo-1H-indol-3-yl)-N-hydroxyacetamide (AtPDF2) [Arabidopsis thaliana]; 2-(6-bromo-1H-indol-3-yl)-N-hydroxyacetamide [Homo sapiens]; 2-(indol-3-yl)-N-hydroxyacetamide (AtPDF2) [Arabidopsis thaliana]; 2-(indol-3-yl)-N-hydroxyacetamide (MIC is 0.16 mg/ml) [Bacillus subtilis]; 2-(indol-3-yl)-N-hydroxyacetamide (MIC is 0.115 mg/ml) [Escherichia coli]; 3-(3-acetylsulfanyl-2-oxopropyl)indole-1-carboxylic acid benzyl ester (AtPDF2) [Arabidopsis thaliana]; 3-carboxymethylindol-1-carboxylic acid benzyl ester (AtPDF2) [Arabidopsis thaliana]; 5-bromo-3-hydroxycarbamoylmethylindole-1-carboxylic acid benzyl ester (AtPDF2) [Arabidopsis thaliana]; 5-bromo-3-hydroxycarbamoylmethylindole-1-carboxylic acid benzyl ester (MIC is 0.016 mg/ml) [Bacillus subtilis]; 5-bromo-3-hydroxycarbamoylmethylindole-1-carboxylic acid benzyl ester (MIC is 0.12 mg/ml) [Escherichia coli]; actinonin (AtPDF2) [Arabidopsis thaliana]; actinonin (MIC is 0.0013 mg/ml) [Bacillus subtilis]; actinonin (MIC is 0.034 mg/ml) [Escherichia coli]; actinonin [Homo sapiens]; N-((5-bromo-2-methyl-1(phenylsulfonyl)-1H-indol-3-yl)methyl) hydroxylamine (AtPDF2) [Arabidopsis thaliana]; N-(1-benzenesulfonyl-5-bromo-2-methyl-1H-indol-3-ylmethyl)-N-hydroxyformamide (AtPDF2) [Arabidopsis thaliana]; N-(1-benzenesulfonyl-5-bromo-2-methyl-1H-indol-3-ylmethyl)-N-hydroxyformamide (MIC is 0.035 mg/ml) [Bacillus subtilis]; N-(1-benzenesulfonyl-5-bromo-2-methyl-1H-indol-3-ylmethyl)-N-hydroxyformamide (MIC is 0.065 mg/ml) [Escherichia coli]; N-(1-benzenesulfonyl-5-bromo-2-methyl-1H-indol-3-ylmethyl)-N-hydroxyformamide [Homo sapiens]; N-[2-(5-bromo-2-methyl-1H-indole-3-yl)methyl]hydroxylamine (AtPDF2) [Arabidopsis thaliana]; thioacetic acid S-[3-(5-bromo-1H-indol-3-yl)-2-oxopropyl] ester (AtPDF2) [Arabidopsis thaliana]; thioacetic acid S-[3-(indol-3-yl)-2-oxopropyl] ester (AtPDF2) [Arabidopsis thaliana]
Ki: 0.00001 mM for actinonin [Arabidopsis thaliana]; 0.000013 mM for 2-(5-bromo-1H-indol-3-yl)-N-hydroxyacetamide [Arabidopsis thaliana]; 0.000015 mM for 2-(5-chloro-1H-indol-3-yl)-N-hydroxyacetamide (AtPDF2) [Arabidopsis thaliana]; 0.000018 mM for 5-bromo-3-hydroxycarbamoylmethylindole-1-carboxylic acid benzyl ester (AtPDF2) [Arabidopsis thaliana]; 0.00002 mM for 2-(5-fluoro-1H-indol-3-yl)-N-hydroxyacetamide (AtPDF2) [Arabidopsis thaliana]; 0.000025 mM for N-(1-benzenesulfonyl-5-bromo-2-methyl-1H-indol-3-ylmethyl)-N-hydroxyformamide (AtPDF2) [Arabidopsis thaliana]; 0.000027 mM for actinonin [Arabidopsis thaliana]; 0.000027 mM for 5-bromo-3-hydroxycarbamoylmethylindole-1-carboxylic acid benzyl ester [Arabidopsis thaliana]; 0.00003 mM for N-(1-benzenesulfonyl-5-bromo-2-methyl-1H-indol-3-ylmethyl)-N-hydroxyformamide [Arabidopsis thaliana]; 0.00003 mM for 2-(6-bromo-1H-indol-3-yl)-N-hydroxyacetamide (AtPDF2) [Arabidopsis thaliana]; 0.000035 mM for 2-(5-bromo-1H-indol-3-yl)-N-hydroxyacetamide [Arabidopsis thaliana]; 0.000044 mM for (1-hydroxycarbamoylmethyl-2-phenylethyl)carbamic acid tert-butyl ester [Arabidopsis thaliana]; 0.00005 mM for (1-hydroxycarbamoylmethyl-2-phenylethyl)carbamic acid tert-butyl ester [Arabidopsis thaliana]; 0.00008 mM for 2-(5-chloro-1H-indol-3-yl)-N-hydroxyacetamide [Arabidopsis thaliana]; 0.0001 mM for 2-(4-fluoro-1H-indol-3-yl)-N-hydroxyacetamide (AtPDF2) [Arabidopsis thaliana]; 0.0001 mM for 2-(5-bromo-2-methyl-1H-indolyl)-N-hydroxyacetamide (AtPDF2) [Arabidopsis thaliana]; 0.00016 mM for 2-(5-fluoro-1H-indol-3-yl)-N-hydroxyacetamide [Arabidopsis thaliana]; 0.00021 mM for 2-(6-bromo-1H-indol-3-yl)-N-hydroxyacetamide [Arabidopsis thaliana]; 0.0003 mM for (1-hydroxycarbamoylmethyl-2-phenylethyl)carbamic acid tert-butyl ester (AtPDF2) [Arabidopsis thaliana]; 0.0003 mM for 2-(indol-3-yl)-N-hydroxyacetamide (AtPDF2) [Arabidopsis thaliana]; 0.00033 mM for 2-(5-methoxy-1H-indol-3-yl)-N-hydroxyacetamide (AtPDF2) [Arabidopsis thaliana]; 0.0004 mM for (1-hydroxycarbamoylmethyl-2-phenylethyl)carbamic acid tert-butyl ester (AtPDF2) [Arabidopsis thaliana]; 0.0004 mM for N-((5-bromo-2-methyl-1(phenylsulfonyl)-1H-indol-3-yl)methyl) hydroxylamine (AtPDF2) [Arabidopsis thaliana]; 0.0006 mM for actinonin [Homo sapiens]; 0.001 mM for N-[2-(5-bromo-2-methyl-1H-indole-3-yl)methyl]hydroxylamine (AtPDF2) [Arabidopsis thaliana]; 0.0014 mM for 2-(indol-3-yl)-N-hydroxyacetamide [Arabidopsis thaliana]; 0.002 mM for 2-(4-fluoro-1H-indol-3-yl)-N-hydroxyacetamide [Arabidopsis thaliana]; 0.003 mM for 2-(5-bromo-2-methyl-1H-indolyl)-N-hydroxyacetamide [Arabidopsis thaliana]; 0.006 mM for N-((5-bromo-2-methyl-1(phenylsulfonyl)-1H-indol-3-yl)methyl) hydroxylamine [Arabidopsis thaliana]; 0.009 mM for 2-(5-methoxy-1H-indol-3-yl)-N-hydroxyacetamide [Arabidopsis thaliana]; 0.014 mM for 5-bromo-3-hydroxycarbamoylmethylindole-1-carboxylic acid benzyl ester [Arabidopsis thaliana]; 0.035 mM for N-(1-benzenesulfonyl-5-bromo-2-methyl-1H-indol-3-ylmethyl)-N-hydroxyformamide [Arabidopsis thaliana]; 0.05 mM for N-[2-(5-bromo-2-methyl-1H-indole-3-yl)methyl]hydroxylamine [Arabidopsis thaliana]; 0.052 mM for (1-hydroxyaminomethyl-2-phenylethyl)carbamic acid tert-butyl ester [Arabidopsis thaliana]; 0.083 mM for (1-hydroxycarbamoylmethyl-2-phenylethyl)carbamic acid tert-butyl ester [Arabidopsis thaliana]; 0.1 mM for 3-(3-acetylsulfanyl-2-oxopropyl)indole-1-carboxylic acid benzyl ester (AtPDF2) [Arabidopsis thaliana]; 0.11 mM for (1-hydroxyaminomethyl-2-phenylethyl)carbamic acid tert-butyl ester (AtPDF2) [Arabidopsis thaliana]; 0.12 mM for thioacetic acid S-[3-(5-bromo-1H-indol-3-yl)-2-oxopropyl] ester [Arabidopsis thaliana]; 0.12 mM for thioacetic acid S-[3-(5-bromo-1H-indol-3-yl)-2-oxopropyl] ester (AtPDF2) [Arabidopsis thaliana]; 0.13 mM for 2-(5-bromo-1H-indol-3-yl)-N-hydroxyacetamide [Arabidopsis thaliana]; 0.15 mM for (1-hydroxycarbamoylmethyl-2-phenylethyl)carbamic acid tert-butyl ester [Arabidopsis thaliana]; 0.17 mM for thioacetic acid S-[3-(5-bromo-1H-indol-3-yl)-2-oxopropyl] ester [Arabidopsis thaliana]
Ki: 0.2 mM for N-(1-benzenesulfonyl-5-bromo-2-methyl-1H-indol-3-ylmethyl)-N-hydroxyformamide [Homo sapiens]; 0.2 mM for thioacetic acid S-[3-(indol-3-yl)-2-oxopropyl] ester [Arabidopsis thaliana]; 0.2 mM for thioacetic acid S-[3-(indol-3-yl)-2-oxopropyl] ester (AtPDF2) [Arabidopsis thaliana]; 0.25 mM for 2-(5-chloro-1H-indol-3-yl)-N-hydroxyacetamide [Arabidopsis thaliana]; 0.25 mM for 2-(6-bromo-1H-indol-3-yl)-N-hydroxyacetamide [Homo sapiens, Arabidopsis thaliana]; 0.25 mM for 1-(5-bromo-1H-indol-3-yl)-3-hydroxypropan-2-one (AtPDF2) [Arabidopsis thaliana]; 0.28 mM for 3-carboxymethylindol-1-carboxylic acid benzyl ester (AtPDF2) [Arabidopsis thaliana]; 0.3 mM for 3-carboxymethylindol-1-carboxylic acid benzyl ester [Arabidopsis thaliana]; 0.35 mM for 3-(3-acetylsulfanyl-2-oxopropyl)indole-1-carboxylic acid benzyl ester [Arabidopsis thaliana]; 0.36 mM for 2-(5-bromo-1H-indol-3-yl)-N-hydroxyacetamide [Homo sapiens]; 0.45 mM for 2-(5-bromo-2-methyl-1H-indolyl)-N-hydroxyacetamide [Homo sapiens, Arabidopsis thaliana]; 0.5 mM for 3-(3-acetylsulfanyl-2-oxopropyl)indole-1-carboxylic acid benzyl ester [Arabidopsis thaliana]; 0.5 mM for N-((5-bromo-2-methyl-1(phenylsulfonyl)-1H-indol-3-yl)methyl) hydroxylamine [Arabidopsis thaliana]; 0.56 mM for 1-(5-bromo-1H-indol-3-yl)-3-hydroxypropan-2-one [Arabidopsis thaliana]; 0.6 mM for 2-(5-chloro-1H-indol-3-yl)-N-hydroxyacetamide [Homo sapiens]; 0.7 mM for 2-(5-fluoro-1H-indol-3-yl)-N-hydroxyacetamide [Arabidopsis thaliana]; 0.7 mM for 2-(4-fluoro-1H-indol-3-yl)-N-hydroxyacetamide [Homo sapiens]; 0.79 mM for 1-(5-bromo-1H-indol-3-yl)-3-hydroxypropan-2-one [Arabidopsis thaliana]
Localisation: mitochondrion [Arabidopsis thaliana]
Names used: AtPDF1A [Arabidopsis thaliana]; AtPDF1B [Arabidopsis thaliana]; AtPDF2 [Arabidopsis thaliana]

Xiao, C.; Zhang, Y. Catalytic mechanism and metal specificity of bacterial peptide deformylase: a density functional theory QM/MM study (2007), J. Phys. Chem. B, 111, 6229-6235.
Organisms: Escherichia coli
Protein: def (P0A6K3)
Metals and ions: Fe2+ (theoretically investigation of catalytic mechanism and metal specificity by studying both Fe2+-PDF and Zn2+-PDF. In both forms of PDF, the conserved Glu133 residue is protonated in the reactant complex, and acts as a general acid during the reaction. The initial reaction step is the nucleophilic attack of the metal-bound hydroxide on the carbonyl carbon of the substrate. Calculations indicate that the metal ion in Fe2+-PDF is always pentacoordinated during the reaction process, while that in Zn2+-PDF is only tetrahedrally coordinated and not bound to the substrate in the reactant complex. This difference in their metal coordination is suggested to account for the lower activity of Zn2+-PDF in comparison with Fe2+-PDF); Zn2+ (theoretically investigation of catalytic mechanism and metal specificity by studying both Fe2+-PDF and Zn2+-PDF. In both forms of PDF, the conserved Glu133 residue is protonated in the reactant complex, and acts as a general acid during the reaction. The initial reaction step is the nucleophilic attack of the metal-bound hydroxide on the carbonyl carbon of the substrate. Calculations indicate that the metal ion in Fe2+-PDF is always pentacoordinated during the reaction process, while that in Zn2+-PDF is only tetrahedrally coordinated and not bound to the substrate in the reactant complex. This difference in their metal coordination is suggested to account for the lower activity of Zn2+-PDF in comparison with Fe2+-PDF)

Wu, X.H.; Quan, J.M.; Wu, Y.D. Theoretical study of the catalytic mechanism and metal-ion dependence of peptide deformylase (2007), J. Phys. Chem. B, 111, 6236-6244.
Organisms: Escherichia coli
Protein: def (P0A6K3)
Substrates and products: formyl-L-methionyl peptide + H2O -> formate + L-methionyl peptide (theoretical study of the catalytic mechanism and metal-ion dependence of peptide deformylase)
Metals and ions: theoretical study of the catalytic mechanism and metal-ion dependence of peptide deformylase

Bouzaidi-Tiali, N.; Giglione, C.; Bulliard, Y.; Pusnik, M.; Meinnel, T.; Schneider, A. Type 3 peptide deformylases are required for oxidative phosphorylation in Trypanosoma brucei (2007), Mol. Microbiol., 65, 1218-1228.
Organisms: Trypanosoma brucei
Natural substrates and products: TbPDF1 is essential for normal growth. TbPDF1 is required for oxidative but not for mitochondrial substrate-level phosphorylation; TbPDF2 does neither affect growth on standard medium nor oxidative phosphorylation. A reduced level of TbPDF2 slows down growth in a medium that selects for highly efficient oxidative phosphorylation
Localisation: mitochondrion
Names used: TbPDF1; TbPDF2

Hou, C.X.; Dirk, L.M.; Pattanaik, S.; Das, N.C.; Maiti, I.B.; Houtz, R.L.; Williams, M.A. Plant peptide deformylase: a novel selectable marker and herbicide target based on essential cotranslational chloroplast protein processing (2007), Plant Biotechnol. J., 5, 275-281.
Organisms: Arabidopsis sp.
Localisation: chloroplast (AtDEF1.2 is present in both stromal and thylakoid fractions); chloroplast (AtDEF2 is present in both stromal and thylakoid fractions); mitochondrion (AtDEF1.1)
Cloning: AtDEF1.1 is expressed in Nicotiana tabacum. Overexpression of AtDEF1.1 does not result in resistance to actinonin; AtDEF1.2 is expressed in Nicotiana tabacum. Overexpression of AtDEF1.2 results in resistance to actinonin; AtDEF2 is expressed in Nicotiana tabacum. Overexpression of AtDEF1.2 results in resistance to actinonin
Application: agriculture (peptide deformylase is a potential broad-spectrum herbicide target); molecular biology (the combination of plant peptide deformylase and peptide deformylase inhibitors may represent a native gene selectable marker system for chloroplast and nuclear transformation vectors)
Names used: AtDEF1.1; AtDEF1.2; AtDEF2

Berg, A.K.; Manokaran, S.; Eiler, D.; Kooren, J.; Mallik, S.; Srivastava, D.K. Energetic rationale for an unexpected and abrupt reversal of guanidinium chloride-induced unfolding of peptide deformylase (2008), Protein Sci., 17, 11-15.
Organisms: Escherichia coli
Stability: the enzyme undergoes slow denaturation in the presence of varying concentrations of GdmCl. Abrupt reversal of the unfolding pathway is observed at low to moderate concentrations of the denaturant, but not at high concentration
Names used: EcPDF

Ngo, P.T.; Kim, J.K.; Kim, H.; Jung, J.; Ahn, Y.J.; Kim, J.G.; Lee, B.M.; Kang, L.W. Expression, crystallization and preliminary X-ray crystallographic analysis of peptide deformylase from Xanthomonas oryzae pv. oryzae (2008), Acta Crystallogr. Sect. F, 64, 1031-1033.
Organisms: Xanthomonas oryzae pv. oryzae
Natural substrates and products: catalyzes the removal of the N-formyl group from the N-terminus of newly synthesized polypeptides
Metals and ions: Fe2+
Crystal structure: native peptide deformylase crystals diffract to 2.7 A resolution
Cloning: the coding region of amino-acid residues 43-212 is cloned into the vector pET11a for expression in Escherichia coli BL21DE3 cells
Purification: using a Bio-Gel P60, a Bio-Gel P100 and an UNO Q6 column
Application: biotechnology (peptide deformylase is a target protein for developing antibacterial drugs against Xanthomonas oryzae pv. oryzae)
Names used: peptide deformylase

Nam, K.H.; Kim, K.H.; Kim, E.E.; Hwang, K.Y. Crystal structure of an EfPDF complex with Met-Ala-Ser based on crystallographic packing (2009), Biochem. Biophys. Res. Commun., 381, 630-633.
Organisms: Enterococcus faecium
Protein: def (Q842S4)
Crystal structure: the crystal structure of peptide deformylase in complex with Met-Ala-Ser is determined to 2.5 A
Cloning: into the vector pET28a for expression in Escherichia coli BL21DE3 cells
Purification: by affinity chromatography and gel filtration, after Ni-affinity chromatography the His tag is removed by thrombin cleavage and the protein is further purified on a HiLoad 26-60 Superdex-200 prep-grade column
Application: medicine (peptide deformylase is a target protein for the development of anti-bacterial drugs)
Names used: EfPDF; peptide deformylase

Berg, A.K.; Srivastava, D.K. Delineation of alternative conformational states in Escherichia coli peptide deformylase via thermodynamic studies for the binding of actinonin (2009), Biochemistry, 48, 1584-1594.
Organisms: Escherichia coli
Protein: def (P0A6K3)
Natural substrates and products: the removal of the formyl group from formylated methionine residues is facilitated by the action of peptide deformylase
Metals and ions: Fe2+ (pysiological metal ion); Ni2+; Zn2+
Inhibitors (-): actinonin
Subunits: monomer
Molecular weight: 22000 Da (determined by SDS-PAGE)
Application: medicine (peptide deformylase becomes a target for the design of new antibiotics)
Names used: peptide deformylase

Pichota, A.; Duraiswamy, J.; Yin, Z.; Keller, T.H.; Alam, J.; Liung, S.; Lee, G.; Ding, M.; Wang, G.; Chan, W.L.; Schreiber, M.; Ma, I.; Beer, D.; Ngew, X.; Mukherjee, K.; Nanjundappa, M.; Teo, J.W.; Thayalan, P.; Yap, A.; Dick, T.; Meng, W.; Xu, M.; Koehn, J.; Pan, S.H.; Clark, K.; Xie, X.; Shoen, C.; Cynamon, M. Peptide deformylase inhibitors of Mycobacterium tuberculosis: synthesis, structural investigations, and biological results (2008), Bioorg. Med. Chem. Lett., 18, 6568-6572.
Organisms: Mycobacterium tuberculosis, Mycobacterium tuberculosis H37Rv
Protein: def (P9WIJ3) [Mycobacterium tuberculosis, Mycobacterium tuberculosis H37Rv]
Natural substrates and products: catalyzes the removal of the N-formyl group from the N-terminus of newly synthesized proteins [Mycobacterium tuberculosis, Mycobacterium tuberculosis H37Rv]
Metals and ions: Ni2+ [Mycobacterium tuberculosis]
Inhibitors (-): (3R)-3-[[(2S)-2-(1,3-benzoxazol-2-yl)pyrrolidin-1-yl]carbonyl]-N-hydroxyheptanamide [Mycobacterium tuberculosis]; (3R)-3-[[(2S)-2-(1,3-benzoxazol-2-yl)pyrrolidin-1-yl]carbonyl]heptanoic acid [Mycobacterium tuberculosis]; (3R)-3-[[(2S)-2-(1H-benzimidazol-2-yl)pyrrolidin-1-yl]carbonyl]-N-hydroxyheptanamide [Mycobacterium tuberculosis]; (3R)-3-[[(2S)-2-(1H-benzimidazol-2-yl)pyrrolidin-1-yl]carbonyl]heptanoic acid [Mycobacterium tuberculosis]; actinonin [Mycobacterium tuberculosis]; LBK-611 [Mycobacterium tuberculosis]; N-[(2R)-2-[[(2S)-2-(1,3-benzoxazol-2-yl)pyrrolidin-1-yl]carbonyl]heptyl]-N-hydroxyformamide [Mycobacterium tuberculosis]; N-[(2R)-2-[[(2S)-2-(1,3-benzoxazol-2-yl)pyrrolidin-1-yl]carbonyl]hexyl]-N-hydroxyformamide [Mycobacterium tuberculosis]; N-[(2R)-2-[[(2S)-2-(1,3-benzoxazol-2-yl)pyrrolidin-1-yl]carbonyl]pentyl]-N-hydroxyformamide [Mycobacterium tuberculosis]; N-[(2R)-2-[[(2S)-2-(1H-benzimidazol-2-yl)pyrrolidin-1-yl]carbonyl]heptyl]-N-hydroxyformamide [Mycobacterium tuberculosis]; N-[(2R)-2-[[(2S)-2-(1H-benzimidazol-2-yl)pyrrolidin-1-yl]carbonyl]hexyl]-N-hydroxyformamide [Mycobacterium tuberculosis]; N-[(2R)-2-[[(2S)-2-(1H-benzimidazol-2-yl)pyrrolidin-1-yl]carbonyl]pentyl]-N-hydroxyformamide [Mycobacterium tuberculosis]; N-[(2R)-3-[(2S)-2-(1,3-benzoxazol-2-yl)pyrrolidin-1-yl]-2-(cyclopentylmethyl)-3-oxopropyl]-N-hydroxyformamide [Mycobacterium tuberculosis]; N-[(2R)-3-[(2S)-2-(1,3-benzoxazol-2-yl)pyrrolidin-1-yl]-2-benzyl-3-oxopropyl]-N-hydroxyformamide [Mycobacterium tuberculosis]; N-[(2R)-3-[(2S)-2-(1H-benzimidazol-2-yl)pyrrolidin-1-yl]-2-(cyclopentylmethyl)-3-oxopropyl]-N-hydroxyformamide [Mycobacterium tuberculosis]; N-[(2R)-3-[(2S)-2-(1H-benzimidazol-2-yl)pyrrolidin-1-yl]-2-benzyl-3-oxopropyl]-N-hydroxyformamide [Mycobacterium tuberculosis]
IC50: 0.000008 mM for N-[(2R)-3-[(2S)-2-(1H-benzimidazol-2-yl)pyrrolidin-1-yl]-2-(cyclopentylmethyl)-3-oxopropyl]-N-hydroxyformamide [Mycobacterium tuberculosis]; 0.00001 mM for N-[(2R)-2-[[(2S)-2-(1H-benzimidazol-2-yl)pyrrolidin-1-yl]carbonyl]hexyl]-N-hydroxyformamide [Mycobacterium tuberculosis]; 0.000013 mM for N-[(2R)-2-[[(2S)-2-(1,3-benzoxazol-2-yl)pyrrolidin-1-yl]carbonyl]heptyl]-N-hydroxyformamide [Mycobacterium tuberculosis]; 0.000013 mM for N-[(2R)-2-[[(2S)-2-(1,3-benzoxazol-2-yl)pyrrolidin-1-yl]carbonyl]hexyl]-N-hydroxyformamide [Mycobacterium tuberculosis]; 0.000015 mM for N-[(2R)-2-[[(2S)-2-(1H-benzimidazol-2-yl)pyrrolidin-1-yl]carbonyl]heptyl]-N-hydroxyformamide [Mycobacterium tuberculosis]; 0.000018 mM for (3R)-3-[[(2S)-2-(1H-benzimidazol-2-yl)pyrrolidin-1-yl]carbonyl]-N-hydroxyheptanamide [Mycobacterium tuberculosis]; 0.000021 mM for N-[(2R)-3-[(2S)-2-(1,3-benzoxazol-2-yl)pyrrolidin-1-yl]-2-(cyclopentylmethyl)-3-oxopropyl]-N-hydroxyformamide [Mycobacterium tuberculosis]; 0.000024 mM for N-[(2R)-2-[[(2S)-2-(1H-benzimidazol-2-yl)pyrrolidin-1-yl]carbonyl]pentyl]-N-hydroxyformamide [Mycobacterium tuberculosis]; 0.000028 mM for N-[(2R)-2-[[(2S)-2-(1,3-benzoxazol-2-yl)pyrrolidin-1-yl]carbonyl]pentyl]-N-hydroxyformamide [Mycobacterium tuberculosis]; 0.000049 mM for (3R)-3-[[(2S)-2-(1,3-benzoxazol-2-yl)pyrrolidin-1-yl]carbonyl]-N-hydroxyheptanamide [Mycobacterium tuberculosis]; 0.000068 mM for N-[(2R)-3-[(2S)-2-(1H-benzimidazol-2-yl)pyrrolidin-1-yl]-2-benzyl-3-oxopropyl]-N-hydroxyformamide [Mycobacterium tuberculosis]; 0.000161 mM for N-[(2R)-3-[(2S)-2-(1,3-benzoxazol-2-yl)pyrrolidin-1-yl]-2-benzyl-3-oxopropyl]-N-hydroxyformamide [Mycobacterium tuberculosis]; 0.000202 mM for (3R)-3-[[(2S)-2-(1H-benzimidazol-2-yl)pyrrolidin-1-yl]carbonyl]heptanoic acid [Mycobacterium tuberculosis]; 0.000803 mM for (3R)-3-[[(2S)-2-(1,3-benzoxazol-2-yl)pyrrolidin-1-yl]carbonyl]heptanoic acid [Mycobacterium tuberculosis]
Crystal structure: structures of several complexes of Mycobacterium tuberculosis peptide deformylase with the inhibitors are determined at 2.0 to 1.4 A [Mycobacterium tuberculosis]
Application: medicine (peptide deformylase is a target for the design of novel antibiotics) [Mycobacterium tuberculosis]
Names used: peptide deformylase [Mycobacterium tuberculosis]